NT5C3B (Homo sapiens): relations recorded in Comparative Toxicogenomics Database
This database curates links between chemicals and genes. Its gene-to-gene pairs are inferred by rule, often only because both genes are linked to the same chemical, so the cited papers may not show a direct effect.

NT5C3B has its state changed by AQP7 [PMID 11972053, 32406909]; AQP9 [PMID 11972053, 19341753, 32406909]; AS3MT [PMID 28537708, 32406909]; CTSL [PMID 23968587, 32406909]; GSTO1 [PMID 16930657, 32406909]; PNP [PMID 12928150, 19248796, 32406909]; SLCO1B1 [PMID 16479312, 32406909].
NT5C3B is affected by acrolein [PMID 32699268]; all-trans-retinoic acid [PMID 33167477]; alpha-pinene [PMID 32699268]; arsenite(3-) [PMID 32406909]; disodium selenite [PMID 18175754]; doxorubicin [PMID 29803840]; ivermectin [PMID 32959892]; ozone [PMID 32699268]; sunitinib [PMID 31533062]; valproic acid [PMID 25979313]; volatile organic compound [PMID 32699268].
NT5C3B is in a complex with G3BP1.